kaempferol
Oryctolagus cuniculus, Comparative Toxicogenomics Database, MeSH C006552

Kaempferol results in decreased activity of protein:
- DHRS11 (PMID 30926317)
